Causal activity model. Organism: Mus musculus.

1. activity of Mir338 [direct assay: PMID 31281513]
   occurs in: embryo [PMID 31281513]

2. activity of Mir338 [direct assay: PMID 31281513]
   occurs in: bone [PMID 31281513]

3. activity of Mir338 [direct assay: PMID 31281513]
   occurs in: heart [PMID 31281513]

4. activity of Mir338 [direct assay: PMID 31281513]
   occurs in: brain [PMID 31281513]

5. activity of Mir338 [direct assay: PMID 31281513]
   occurs in: lung [PMID 31281513]

6. activity of Mir338 [direct assay: PMID 31281513]
   occurs in: neural crest [PMID 31281513]

7. activity of Mir3065 [direct assay: PMID 31281513]
   occurs in: neural crest [PMID 31281513]

8. activity of Mir338 [direct assay: PMID 31281513]
   occurs in: osteoblast [PMID 31281513]

9. activity of Mir3065 [direct assay: PMID 31281513]
   occurs in: osteoblast [PMID 31281513]

10. activity of Mir3065 [direct assay: PMID 31281513]
   part of: gene expression (occurs in osteoblast; input Sp7; input Spp1; input Runx2) [PMID 31281513]

11. activity of Mir3065 [direct assay: PMID 31281513]
   part of: osteoblast differentiation [PMID 31281513]

12. activity of Mir338 [direct assay: PMID 31281513]
   part of: osteoblast differentiation [PMID 31281513]

13. activity of Mir3065 [direct assay: PMID 31281513]
   part of: ossification (occurs in trabecular bone) [PMID 31281513]

14. activity of Mir338 [direct assay: PMID 31281513]
   part of: ossification (occurs in trabecular bone) [PMID 31281513]

15. activity of Mir3065 [direct assay: PMID 31281513]
   part of: response to wounding [PMID 31281513]

16. activity of Mir338 [direct assay: PMID 31281513]
   part of: response to wounding [PMID 31281513]

17. activity of Mir3065 [direct assay: PMID 31281513]
   occurs in: serum [PMID 31281513]

18. activity of Mir338 [direct assay: PMID 31281513]
   occurs in: serum [PMID 31281513]

19. activity of Runx2 [direct assay: PMID 31281513]
   part of: gene expression (input Mir338; input Mir3065) [PMID 31281513]

20. activity of Sox4 [direct assay: PMID 31281513]
   part of: gene expression (input Mir338; input Mir3065) [PMID 31281513]

21. activity of Mir338 [direct assay: PMID 31281513]
   part of: response to estrogen [PMID 31281513]

22. activity of Mir3065 [direct assay: PMID 31281513]
   part of: response to estrogen [PMID 31281513]

Gene products: Mir3065, Mir338, Runx2, Sox4, Sp7, Spp1

Model: PMID:31281513 Mir338 mouse